Organism: Homo sapiens
Category: Metabolite Pathway / Metabolic

Proteins:
Solute carrier organic anion transporter family member 1B1 (SLCO1B1, Q9Y6L6)

Compounds and other labels in the diagram:
Liver; Methsuximide

Summary:
Methsuximide is a drug that is not metabolized by the human body as determined by current research and biotransformer analysis. Methsuximide passes through the liver and is then excreted from the body mainly through the kidney.

References:
PMID 29126136, PMID 10358072, PMID 10601278, PMID 10644574

Pathway: Methsuximide Drug Metabolism (SMP0130812, PW132480)